Butyrylcholinesterase deficiency
KEGG disease H02432
Category: Inherited metabolic disorder

Hereditary Butyrylcholinesterase deficiency (BCHED) results from the mutations of BCHE gene. Butyrylcholinesterase is an ester hydrolase produced mainly by the liver, hydrolyzes certain short-acting neuromuscular blocking agents, like succinylcholine and mivacurium that are widely used during anesthesia. Patients with BCHED are possibly in danger of postanesthetic apnea.

Genes
* BCHE (butyrylcholinesterase)

Classification
* Human diseases in ICD-11 classification > 05 Endocrine, nutritional or metabolic diseases > Metabolic disorders > Inborn errors of metabolism > 5C59  Inborn errors of neurotransmitter metabolism

Cross-references
* ICD-11: 5C59.Y
* MeSH: C537417
* OMIM: 617936

References
* Bartels CF et al. DNA mutation associated with the human butyrylcholinesterase K-variant and its linkage to the atypical variant mutation and other polymorphic sites. Am J Hum Genet 50:1086-103 (1992) PMID:1570838
* Yen T et al. Butyrylcholinesterase (BCHE) genotyping for post-succinylcholine apnea in an Australian population. Clin Chem 49:1297-308 (2003) doi:10.1373/49.8.1297
* Delacour H et al. Characterization of a novel butyrylcholinesterase point mutation (p.Ala34Val), "silent" with mivacurium. Biochem Pharmacol 92:476-83 (2014) doi:10.1016/j.bcp.2014.09.014
* Yu R et al. A novel mutation in the BCHE gene and phenotype identified in a child with low butyrylcholinesterase activity: a case report. BMC Med Genet 19:58 (2018) doi:10.1186/s12881-018-0561-5
